Left side:
- heliamine [heliamine(1+)]: CHEBI:194515; formula C11H16NO2, charge 1; SMILES COc1cc2c(cc1OC)C[NH2+]CC2
- S-adenosyl-L-methionine [S-adenosyl-L-methionine zwitterion]: CHEBI:59789; formula C15H23N6O5S, charge 1; SMILES C[S+](CC[C@H]([NH3+])C(=O)[O-])C[C@H]1O[C@@H](n2cnc3c(N)ncnc32)[C@H](O)[C@@H]1O
Right side:
- N-methylheliamine [N-methylheliamine(1+)]: CHEBI:194516; formula C12H18NO2, charge 1; SMILES COc1cc2c(cc1OC)C[NH+](C)CC2
- S-adenosyl-L-homocysteine [S-adenosyl-L-homocysteine zwitterion]: CHEBI:57856; formula C14H20N6O5S, charge 0; SMILES Nc1ncnc2c1ncn2[C@@H]1O[C@H](CSCC[C@H]([NH3+])C(=O)[O-])[C@@H](O)[C@H]1O
- H(+) [hydron]: CHEBI:15378; formula H, charge 1; SMILES [H+]
Reaction SMILES (left to right): COC1=C(OC)C=C2C[NH2+]CCC2=C1.C[S+](CC[C@H]([NH3+])C(=O)[O-])C[C@H]1O[C@@H](N2C=NC3=C2N=CN=C3N)[C@H](O)[C@@H]1O>>COC1=C(OC)C=C2C[NH+](C)CCC2=C1.NC1=NC=NC2=C1N=CN2[C@@H]1O[C@H](CSCC[C@H]([NH3+])C(=O)[O-])[C@@H](O)[C@H]1O.[H+]
Status: approved, chemically balanced.

Enzymes curated in Swiss-Prot (1 proteins, 1 organisms):
- Thalictrum flavum subsp. glaucum (Yellow meadow rue): fCNMT, (S)-coclaurine N-methyltransferase (Q5C9L6; experimental; PMID:19624470)

Literature: PMID:19624470

These participants make up RHEA:76059: heliamine + S-adenosyl-L-methionine = N-methylheliamine + S-adenosyl-L-homocysteine + H(+)
